Candidate Homo sapiens genes, from OCR of the figure and alias matching: C2, PIN1, PDK1

Caption: Following its biosynthesis, PKC is in an open, and degradation-sensitive, conformation in which all its regulatory modules are unmasked (species i). It is processed by a series of ordered phosphorylations that depend on the binding of Hsp90, with Cdc37, to a conserved PXXP motif in the kinase domain, the kinase complex mTORC2, and PDK-1. Phosphorylation at three priming sites, the activation loop, and two sites on the C-terminal tail, the turn motif and the hydrophobic motif, promote PKC to adopt an autoinhibited conformation in which the Ca2+-sensing C2 domain (yellow) clamps the autoinhibitory pseudosubstrate segment (red) in the substrate-binding cavity of the kinase domain (cyan), and the diacyglycerol-sensing C1 domains (orange) become masked (species ii). Hydrolysis of PIP2 results in Ca2+-dependent recruitment of PKC to the plasma membrane via engagement of the C2 domain (species iii), where PKC binds its membrane-embedded ligand, diacylglycerol, via primarily the C1B domain (species iv). This active PKC phosphorylates downstream substrates, such as Ras, to suppress oncogenic signaling. The membrane-bound conformation of PKC is sensitive to dephosphorylation, with the first event being dephosphorylation of the hydrophoboic motif catalyzed by PHLPP; subsequent dephosphorylation by PP2A produces a fully dephosphorylated PKC that is shunted for degradation by a proteosomal pathway (species v). However, binding of Hsp70 to the dephosphorylated turn motif allows PKC to become rephosphorylated to sustain the signaling lifetime of the enzyme. Phorbol esters (not shown) bind the C1B domain with two-orders of magnitude higher affinity than diacylglycerol (highlighted in yellow) and are not readily metabolized, trapping PKC in the open, phosphatase-sensitive conformation and resulting in chronic loss, or down-regulation, of PKC. Novel PKC isozymes are regulated by similar mechanisms except their C2 domain does not function as a Ca2+ or plasma membrane sensor, resulting in tht localization of novel PKC isozymes primarily to the more abundant and diacylglycerol-rich Golgi membranes. Atypical PKC isozymes are activated upon binding to specific protein scaffolds that tether the pseudosubstrate out of the substrate-binding cavity. Proteins indicated in grey are key regulators of the steady-state levels of PKC: Hsp70, Hsp90, mTORC2, and PDK-1 function to increase the steady-state levels of PKC by permitting/catalyzing processing phosphorylations; Pin1 and the phosphatases PHLPP and PP2A function to decrease the steady-state levels of PKC by permitting/catalyzing the dephosphorylation of PKC. Targeting any of these proteins will disrupt the balance of PKC signaling.
Paper: Protein Kinase C as a Tumor Suppressor. Alexandra C. Newton. Semin Cancer Biol. ;48:18-26. PMC5668200, F2
Pathway figure: Protein Kinase C as a Tumor Suppressor
